Endonuclease SceI
Organism: Saccharomyces cerevisiae S288C
Complex Portal accession: CPX-1741
Also called: endo.SceI; endoSceI
Assembly: Heterodimer

Mitochondrial endonuclease which cleaves mitochondrial DNA during the process of mitochondrial fusion, when haploid cells are mated to form zygotic cells, to induce genetic recombination among the heterogeneous mitochondrial DNAs inherited from the parents.

Properties: ENS2 is completely absent in the mitochondrial genome of strain S288c.

Gene Ontology: endodeoxyribonuclease activity (GO:0004520); endodeoxyribonuclease complex (GO:1905347); regulation of DNA recombination (GO:0000018); mitochondrial DNA metabolic process (GO:0032042); mitochondrion (GO:0005739)

Components:
SSC1 (Import motor subunit, mitochondrial, UniProt P0CS90), 1 copy
ENS2 (Endonuclease SceI small subunit, UniProt P12294), 1 copy

EC: 3.1.21
Evidence: physical interaction evidence used in manual assertion (ECO:0000353); intact:EBI-983180